OptFlux repository model AraGEM: Phenylpropanoid biosynthesis
Organism: Arabidopsis thaliana
9 reactions and 73 genes.

- Caffeic aldehyde + CoA_c + NADP+ <-> Caffeoyl-CoA + NADPH + H+_c in the cytosol. CCR1 (CINNAMOYL COA REDUCTASE 1) (EC 1.2.1.44), encoded by CCR1 [AT1G15950].
- 4-Hydroxycinnamyl aldehyde + NADPH + H+_c -> 4-Coumaryl alcohol_c + NADP+ in the cytosol. CAD4 (CINNAMYL ALCOHOL DEHYDROGENASE 4); cinnamyl-alcohol dehydrogenase (EC 1.1.1.195), encoded by ATCAD4 [AT3G19450] or CAD5 [AT4G34230].
- 1-O-Sinapoyl-beta-D-glucose + Choline -> D-Glucose + Sinapoylcholine in the cytosol. SNG2 (SINAPOYLGLUCOSE ACCUMULATOR 2), serine carboxypeptidase (EC 3.4.16.-, 2.3.1.91), encoded by SCPL19 [AT5G09640].
- 1-O-Sinapoyl-beta-D-glucose + (S)-Malate_c -> D-Glucose + Sinapoyl malate in the cytosol. SNG1 (SINAPOYLGLUCOSE 1), serine carboxypeptidase (EC 3.4.16.-, 2.3.1.92), encoded by SNG1 [AT2G22990].
- p-Coumaroyl-CoA -> Caffeoyl-CoA in the cytosol. CYP98A8 (cytochrome P450, family 98, subfamily A, polypeptide 8); oxygen binding (EC 1.14.13.-), encoded by CYP98A8 [AT1G74540] or CYP98A9 [AT1G74550] or CYP98A3 [AT2G40890].
- Sinapoyl aldehyde + NAD+ + H2O_c -> Sinapate + NADH + H+_c in the cytosol. ALDH2C4 (REDUCED EPIDERMAL FLUORESCENCE1); 3-chloroallyl aldehyde dehydrogenase/ aldehyde dehydrogenase (NAD)  [SP:sp:AL2C4_ARATH], encoded by ALDH2C4 [AT3G24503].
- Sinapoyl aldehyde + NADP+ + H2O_c -> Sinapate + NADPH + H+_c in the cytosol. ALDH2C4 (REDUCED EPIDERMAL FLUORESCENCE1); 3-chloroallyl aldehyde dehydrogenase/ aldehyde dehydrogenase (NAD)  [SP:sp:AL2C4_ARATH], encoded by ALDH2C4 [AT3G24503].
- 5-Hydroxyconiferyl alcohol -> 5-Hydroxy-guaiacyl lignin in the cytosol. RCI3 (RARE COLD INDUCIBLE GENE 3); peroxidase (EC 1.11.1.7), encoded by RCI3 [AT1G05260] or PER4 [AT1G14540] or AT1G14550 or AT1G24110 or AT1G30870 or AT1G34510 or AT1G44970 or AT1G49570 or AT1G68850 or AT1G71695 or AT2G18140 or AT2G18150 or AT2G18980 or AT2G22420 or AT2G24800 or AT2G34060 or AT2G37130 or AT2G38380 or AT2G38390 or AT2G39040 or AT2G41480 or AT2G43480 or AT3G01190 or AT3G03670 or AT3G17070 or AT3G21770 or AT3G28200 or PRXCA [AT3G49110] or PRXCB [AT3G49120] or AT3G49960 or Prx37 [AT4G08770] or AT4G08780 or AT4G11290 or AT4G16270 or AT4G17690 or PRXR1 [AT4G21960] or AT4G26010 or AT4G30170 or AT4G31760 or AT4G33420 or AT4G36430 or AT4G37520 or AT4G37530 or PRX52 [AT5G05340] or PA2 [AT5G06720] or AT5G06730 or AT5G14130 or AT5G15180 or AT5G17820 or AT5G19880 or AT5G19890 or RHS18 [AT5G22410] or AT5G24070 or AT5G40150 or PER64 [AT5G42180] or AT5G47000 or AT5G51890 or AT5G58390 or AT5G58400 or AT5G64100 or AT5G64110 or AT5G64120 or AT5G66390 or RHS19 [AT5G67400].
- 4-Coumarate -> 3,4-Dihydroxy-trans-cinnamate in the cytosol. CYP98A8 (cytochrome P450, family 98, subfamily A, polypeptide 8); oxygen binding (EC 1.14.13.-), encoded by CYP98A8 [AT1G74540] or CYP98A9 [AT1G74550] or CYP98A3 [AT2G40890].